# (S)-6-hydroxynicotine oxidase
KEGG ortholog K19826
Symbol: nctB, 6-hlno
EC: 1.5.3.5

[Reactions catalysed]
* (S)-6-Hydroxynicotine + H2O + Oxygen <=> 6-Hydroxypseudooxynicotine + Hydrogen peroxide (R03202)
* (S)-6-Hydroxynicotine + Oxygen <=> 5-(N-Methyl-4,5-dihydro-1H-pyrrol-2-yl)pyridin-2-ol + Hydrogen peroxide (R11048)
* (S)-6-Hydroxynicotine + Oxygen <=> 5-(6-Hydroxypyridin-3-yl)-1-methyl-3,4-dihydro-2H-pyrrol-1-ium + Hydrogen peroxide (R13642)

[Pathways]
* Nicotinate and nicotinamide metabolism (map00760)
* Metabolic pathways (map01100)
* Microbial metabolism in diverse environments (map01120)

[Modules]
* Nicotine degradation, pyridine pathway, nicotine => 2,6-dihydroxypyridine/succinate semialdehyde (M00810)

[Functional classification]
* Enzymes > 1. Oxidoreductases > 1.5  Acting on the CH-NH group of donors > 1.5.3  With oxygen as acceptor > 1.5.3.5  (S)-6-hydroxynicotine oxidase

[Cross-references]
* GO: 0019116

[References]
* Schenk S and Decker K. Horizontal gene transfer involved in the convergent evolution of the plasmid-encoded enantioselective 6-hydroxynicotine oxidases. J Mol Evol 48:178-86 (1999) PMID:9929386
